unm_th05d (ZFIN:ZDB-GENE-070117-594)
GO-CAM causal activity model. Organism: Danio rerio.

Annotated activities:
- ZDB-GENE-070117-594 acts causally upstream of or within chondrocyte development [PMID 9007254]